Reaction: (6R)-5,10-methylene-5,6,7,8-tetrahydrofolate (MNXM1102150) + FADH2 (MNXM1105762) + 2 H(+) (MNXM1) + dUMP (MNXM234) = (6S)-5,6,7,8-tetrahydrofolate (MNXM1103936) + FAD (MNXM1364149) + dTMP (MNXM257)
Mass and charge balanced.
Compounds:
- (6R)-5,10-methylene-5,6,7,8-tetrahydrofolate (MNXM1102150; chebi:15636), C20H21N7O6, charge -2, SMILES NC1=NC2=C(C(=O)N1)N1CN(C3=CC=C(C(=O)N[C@@H](CCC(=O)[O-])C(=O)[O-])C=C3)C[C@H]1CN2
- FADH2 (MNXM1105762; chebi:58307), C27H33N9O15P2, charge -2, SMILES CC1=CC2=C(C=C1C)N(C[C@H](O)[C@H](O)[C@H](O)COP(=O)([O-])OP(=O)([O-])OC[C@H]1O[C@@H](N3C=NC4=C3N=CN=C4N)[C@H](O)[C@@H]1O)C1=C(N2)C(=O)NC(=O)N1
- H(+) (MNXM1; mnx:PROTON), H, charge 1, SMILES [H+]
- dUMP (MNXM234; chebi:246422), C9H11N2O8P, charge -2, SMILES O=C1C=CN([C@H]2C[C@H](O)[C@@H](COP(=O)([O-])[O-])O2)C(=O)N1
- (6S)-5,6,7,8-tetrahydrofolate (MNXM1103936; chebi:57453), C19H21N7O6, charge -2, SMILES NC1=NC2=C(N[C@@H](CNC3=CC=C(C(=O)N[C@@H](CCC(=O)[O-])C(=O)[O-])C=C3)CN2)C(=O)N1
- FAD (MNXM1364149; chebi:57692), C27H33N9O15P2, charge 0, SMILES CC1=CC2=C(C=C1C)N(C[C@H](O)[C@H](O)[C@H](O)COP(=O)(O)OP(=O)(O)OC[C@H]1O[C@@H](N3C=NC4=C3N=CN=C4N)[C@H](O)[C@@H]1O)C1=NC(=O)NC(=O)C1=N2
- dTMP (MNXM257; chebi:63528), C10H13N2O8P, charge -2, SMILES CC1=CN([C@H]2C[C@H](O)[C@@H](COP(=O)([O-])[O-])O2)C(=O)NC1=O

The same reaction in each source database:
- ModelSEED: 5-10-Methylenetetrahydrofolate + dUMP + FADH2 = FAD + Tetrahydrofolate + dTMP
- VMH: Flavin adenine dinucleotide reduced + 5,10-Methylenetetrahydrofolate + dUMP => Flavin adenine dinucleotide oxidized + 5,6,7,8-Tetrahydrofolate + dTMP

Names: 5,10-methylenetetrahydrofolate,NADPH:dUMP C-methyltransferase; 5,10-methylenetetrahydrofolate,FADH2:dUMP C-methyltransferase; R06613; Thy1; ThyX; thymidylate synthase (FAD)
EC numbers: 2.1.1.148 (thymidylate synthase (FAD))
Source identifiers: ModelSEED rxn04464, VMH TMDSf2
MetaNetX MNXR144540
